# IscR regulon

Organism: Acidovorax avenae subsp. citrulli AAC00-1
Source: RegPrecise 3
Regulator type: Transcription factor
Regulation mode: activator (repressor)
Size: 7 genes in 1 operons
Method: comparative genomics reconstruction; positions are relative to the first gene's start codon

Regulated operons:
- iscR-iscS-iscU-iscA-hscB-hscA-fdx. Sites: TTACCCGACAAAAACAATAGGGTTT at -207 (score 5.7); ATACTTGGGCGCAACACTCAAGAAA at -176 (score 5.4). Genes: iscR (Aave_2442): Iron-sulfur cluster regulator IscR; iscS (Aave_2443): Cysteine desulfurase (EC 2.8.1.7), IscS subfamily; iscU (Aave_2444): Iron-sulfur cluster assembly scaffold protein IscU; iscA (Aave_2445): Iron binding protein IscA for iron-sulfur cluster assembly; hscB (Aave_2446): Chaperone protein HscB; hscA (Aave_2447): Chaperone protein HscA; fdx (Aave_2448): ferredoxin, 2Fe-2S type, ISC system.

Biological process: Iron-sulfur cluster biogenesis
Effector: Iron-sulfur cluster redox state
Regulator family: Rrf2
Regulator locus tag: Aave_2442
Regulog: IscR - Comamonadaceae
